ITAMi signaling pathway in the absence of receptor‐induced coaggregation with heterologous receptor in the cell surface
Immunoglobulin A Antibodies: From Protection to Harmful Roles. Patrick J. Gleeson, et al. Immunol Rev. 2024 Nov 23;328(1). PMC11659943, F2

Mechanism of ITAMi signaling pathway in the absence of receptor‐induced coaggregation with heterologous receptor in the cell surface. During resting conditions, the FcaRI expressed by myeloid cells constitutively binds circulating monomeric IgA which leads to its association with SHP‐1 in lipid rafts creating an ITAMi signaling configuration. After an inflammatory signal induced by a given antigen, an activating receptor is engaged into raft domains, before being internalized together with FcaRI under the inhibitory ITAM configuration which is armed of SHP‐1 and segregated into polarized clusters named inhibisomes. These structures enable a close proximity between FcaRI‐bound SHP‐1 to the antigen‐bound receptor allowing sustained inhibition of the receptor‐activated kinases. Created with BioRender.com
